Regulon: RpsB regulon
Organism: Escherichia coli K-12 MG1655
Source: RegulonDB 14.5
Regulator type: regulator
Targets: 3 genes (0 activated, 3 repressed, 0 both)
Sequences: binding site in capitals, flanks in lower case

Regulated transcription units and genes:
- rpsB-tsf: tff, putative small RNA T44; rpsB, 30S ribosomal subunit protein S2; tsf, protein chain elongation factor EF-Ts
    repressor, site ccatttcgtaTACACAGACTGGACGGAAGCGACAATCTCACTTTGTGTAACAACACACACGTATCGGCACATATTCCGGGGTGCCCTTTGGGGTCGGTAATATGGGATacgtggaggc at 70.5 from the first gene; weak evidence (inferred from expression pattern; inferred from mutant phenotype). PMID 18648071
